One subsystem of iECDH10B_1368, a genome-scale metabolic model of Escherichia coli str. K-12 substr. DH10B: 2 reactions and 1 gene.

- N Acetyl D galactosamine 6 phosphate + H2O -> D Galactosamine 6 phosphate + Ammonium in the cytosol. D Galactosamine 6 phosphate isomerase, encoded by agaI.
- D Galactosamine 6 phosphate + H2O -> Ammonium + D-Tagatose 6-phosphate in the cytosol. N Acetyl D Galactosamine 6 phosphate isomerase (EC 5.3.1.-), encoded by agaI.

Subsystem: Alternate Carbon source